Information processing

Organism: Bacillus subtilis 168
Source: SubtiWiki functional category

Sub-categories: Genetics; RNA synthesis and degradation; Protein synthesis, modification and degradation; Regulation of gene expression; Targets of second messengers
